# Zinc fingers C2H2-type
Organism: Homo sapiens
Source: HGNC, mainclass

Members (772):
1. ADNP, ADNP2, AEBP2, ANKZF1, APTX, ATF2, ATF7, ATMIN, BCL11A, BCL11B, BCL6, BCL6B, BNC1, BNC2, CASZ1, CHAMP1, CPXCR1, CREB5, CTCF, CTCFL, DNAJC21, DPF1, DPF2, DPF3, DUSP12, DZIP1, DZIP1L, E4F1, EEA1, EGR1, EGR2, EGR3, EGR4, FEZF1, FEZF2, FIZ1, GFI1, GFI1B, GLI1, GLI2, GLI3, GLI4, GLIS1, GLIS2, GLIS3, GPATCH8, GTF3A, GZF1, HIC1, HIC2
2. HINFP, HIVEP1, HIVEP2, HIVEP3, IKZF1, IKZF2, IKZF3, IKZF4, IKZF5, INSM1, INSM2, JAZF1, KLF1, KLF10, KLF11, KLF12, KLF13, KLF14, KLF15, KLF16, KLF17, KLF18, KLF2, KLF3, KLF4, KLF5, KLF6, KLF7, KLF8, KLF9, MAZ, MECOM, MTF1, MYNN, MZF1, NUFIP1, OSR1, OSR2, OVOL1, OVOL2, OVOL3, PATZ1, PEG3, PHF20, PLAG1, PLAGL1, PLAGL2, POGZ, PRDM1, PRDM10
3. PRDM12, PRDM13, PRDM14, PRDM15, PRDM16, PRDM2, PRDM4, PRDM5, PRDM6, PRDM7, PRDM8, PRDM9, PRMT3, RBAK, RBM10, RBM5, RBSN, REPIN1, REST, RLF, RREB1, SALL1, SALL2, SALL3, SALL4, SCAPER, SCRT1, SCRT2, SLC2A4RG, SNAI1, SNAI2, SNAI3, SORBS2, SP1, SP2, SP3, SP4, SP5, SP6, SP7, SP8, SP9, SUZ12, TRERF1, TRMT1L, TRPS1, TSHZ1, TSHZ2, TSHZ3, VEZF1
4. WIZ, WT1, YOD1, YY1, YY2, ZBTB1, ZBTB10, ZBTB11, ZBTB12, ZBTB14, ZBTB16, ZBTB17, ZBTB18, ZBTB2, ZBTB20, ZBTB21, ZBTB22, ZBTB24, ZBTB25, ZBTB26, ZBTB3, ZBTB32, ZBTB33, ZBTB34, ZBTB37, ZBTB38, ZBTB39, ZBTB4, ZBTB40, ZBTB41, ZBTB42, ZBTB43, ZBTB44, ZBTB45, ZBTB46, ZBTB47, ZBTB48, ZBTB49, ZBTB5, ZBTB6, ZBTB7A, ZBTB7B, ZBTB7C, ZBTB8A, ZBTB8B, ZBTB9, ZEB1, ZEB2, ZFAT, ZFHX2
5. ZFHX3, ZFHX4, ZFP1, ZFP14, ZFP2, ZFP28, ZFP3, ZFP30, ZFP37, ZFP41, ZFP42, ZFP57, ZFP62, ZFP64, ZFP69, ZFP69B, ZFP82, ZFP90, ZFP91, ZFP92, ZFPM1, ZFPM2, ZFTA, ZFX, ZFY, ZHX1, ZHX2, ZHX3, ZIC1, ZIC2, ZIC3, ZIC4, ZIC5, ZIK1, ZIM2, ZIM3, ZKSCAN1, ZKSCAN2, ZKSCAN3, ZKSCAN4, ZKSCAN5, ZKSCAN7, ZKSCAN8, ZNF10, ZNF100, ZNF101, ZNF106, ZNF107, ZNF112, ZNF114
6. ZNF117, ZNF12, ZNF121, ZNF124, ZNF131, ZNF132, ZNF133, ZNF134, ZNF135, ZNF136, ZNF138, ZNF14, ZNF140, ZNF141, ZNF142, ZNF143, ZNF146, ZNF148, ZNF154, ZNF155, ZNF157, ZNF16, ZNF160, ZNF165, ZNF169, ZNF17, ZNF174, ZNF175, ZNF177, ZNF18, ZNF180, ZNF181, ZNF182, ZNF184, ZNF189, ZNF19, ZNF195, ZNF197, ZNF2, ZNF20, ZNF200, ZNF202, ZNF205, ZNF207, ZNF208, ZNF211, ZNF212, ZNF213, ZNF214, ZNF215
7. ZNF217, ZNF219, ZNF22, ZNF221, ZNF222, ZNF223, ZNF224, ZNF225, ZNF226, ZNF227, ZNF229, ZNF23, ZNF230, ZNF232, ZNF233, ZNF234, ZNF235, ZNF236, ZNF239, ZNF24, ZNF248, ZNF25, ZNF250, ZNF251, ZNF253, ZNF254, ZNF256, ZNF257, ZNF26, ZNF260, ZNF263, ZNF264, ZNF266, ZNF267, ZNF268, ZNF273, ZNF274, ZNF275, ZNF276, ZNF277, ZNF28, ZNF280A, ZNF280B, ZNF280C, ZNF280D, ZNF281, ZNF282, ZNF283, ZNF284, ZNF285
8. ZNF286A, ZNF286B, ZNF287, ZNF292, ZNF296, ZNF3, ZNF30, ZNF300, ZNF302, ZNF304, ZNF311, ZNF316, ZNF317, ZNF318, ZNF319, ZNF32, ZNF320, ZNF322, ZNF324, ZNF324B, ZNF326, ZNF329, ZNF331, ZNF333, ZNF334, ZNF335, ZNF337, ZNF33A, ZNF33B, ZNF34, ZNF341, ZNF343, ZNF345, ZNF347, ZNF35, ZNF350, ZNF354A, ZNF354B, ZNF354C, ZNF358, ZNF362, ZNF365, ZNF366, ZNF367, ZNF37A, ZNF382, ZNF383, ZNF384, ZNF391, ZNF394
9. ZNF395, ZNF396, ZNF397, ZNF398, ZNF404, ZNF407, ZNF408, ZNF41, ZNF410, ZNF414, ZNF415, ZNF416, ZNF417, ZNF418, ZNF419, ZNF420, ZNF423, ZNF425, ZNF426, ZNF428, ZNF429, ZNF43, ZNF430, ZNF431, ZNF432, ZNF433, ZNF436, ZNF438, ZNF439, ZNF44, ZNF440, ZNF441, ZNF442, ZNF443, ZNF444, ZNF445, ZNF446, ZNF449, ZNF45, ZNF451, ZNF454, ZNF460, ZNF461, ZNF462, ZNF467, ZNF468, ZNF469, ZNF470, ZNF471, ZNF473
10. ZNF474, ZNF479, ZNF48, ZNF480, ZNF483, ZNF484, ZNF485, ZNF486, ZNF487, ZNF488, ZNF490, ZNF491, ZNF492, ZNF493, ZNF496, ZNF497, ZNF500, ZNF501, ZNF502, ZNF503, ZNF506, ZNF507, ZNF510, ZNF511, ZNF512, ZNF512B, ZNF513, ZNF514, ZNF516, ZNF517, ZNF518A, ZNF518B, ZNF519, ZNF521, ZNF524, ZNF525, ZNF526, ZNF527, ZNF528, ZNF529, ZNF530, ZNF532, ZNF534, ZNF536, ZNF540, ZNF541, ZNF542P, ZNF543, ZNF544, ZNF546
11. ZNF547, ZNF548, ZNF549, ZNF550, ZNF551, ZNF552, ZNF554, ZNF555, ZNF556, ZNF557, ZNF558, ZNF559, ZNF560, ZNF561, ZNF562, ZNF563, ZNF564, ZNF565, ZNF566, ZNF567, ZNF568, ZNF569, ZNF57, ZNF570, ZNF571, ZNF572, ZNF573, ZNF574, ZNF575, ZNF576, ZNF577, ZNF578, ZNF579, ZNF580, ZNF581, ZNF582, ZNF583, ZNF584, ZNF585A, ZNF585B, ZNF586, ZNF587, ZNF587B, ZNF589, ZNF592, ZNF593, ZNF594, ZNF595, ZNF596, ZNF597
12. ZNF598, ZNF599, ZNF600, ZNF605, ZNF606, ZNF607, ZNF608, ZNF609, ZNF610, ZNF611, ZNF613, ZNF614, ZNF615, ZNF616, ZNF618, ZNF619, ZNF620, ZNF621, ZNF623, ZNF624, ZNF625, ZNF626, ZNF627, ZNF628, ZNF629, ZNF630, ZNF639, ZNF641, ZNF644, ZNF646, ZNF648, ZNF649, ZNF652, ZNF653, ZNF654, ZNF655, ZNF658, ZNF66, ZNF660, ZNF662, ZNF664, ZNF665, ZNF667, ZNF668, ZNF669, ZNF670, ZNF671, ZNF672, ZNF674, ZNF675
13. ZNF676, ZNF677, ZNF678, ZNF679, ZNF680, ZNF681, ZNF682, ZNF683, ZNF684, ZNF687, ZNF688, ZNF689, ZNF69, ZNF691, ZNF692, ZNF695, ZNF696, ZNF697, ZNF699, ZNF7, ZNF70, ZNF700, ZNF701, ZNF703, ZNF704, ZNF705A, ZNF705B, ZNF705D, ZNF705EP, ZNF705G, ZNF706, ZNF707, ZNF708, ZNF709, ZNF71, ZNF710, ZNF711, ZNF713, ZNF714, ZNF716, ZNF717, ZNF718, ZNF721, ZNF722, ZNF723, ZNF724, ZNF726, ZNF727, ZNF728, ZNF729
14. ZNF730, ZNF732, ZNF735, ZNF736, ZNF737, ZNF738, ZNF74, ZNF740, ZNF746, ZNF747, ZNF749, ZNF75A, ZNF75CP, ZNF75D, ZNF76, ZNF761, ZNF763, ZNF764, ZNF765, ZNF766, ZNF767P, ZNF768, ZNF77, ZNF770, ZNF771, ZNF772, ZNF773, ZNF774, ZNF775, ZNF776, ZNF777, ZNF778, ZNF780A, ZNF780B, ZNF781, ZNF782, ZNF783, ZNF784, ZNF785, ZNF786, ZNF787, ZNF788P, ZNF789, ZNF79, ZNF790, ZNF791, ZNF792, ZNF793, ZNF799, ZNF8
15. ZNF80, ZNF800, ZNF804A, ZNF804B, ZNF805, ZNF808, ZNF81, ZNF813, ZNF814, ZNF816, ZNF821, ZNF823, ZNF827, ZNF829, ZNF83, ZNF831, ZNF835, ZNF836, ZNF837, ZNF839, ZNF84, ZNF841, ZNF843, ZNF844, ZNF845, ZNF846, ZNF85, ZNF850, ZNF852, ZNF853, ZNF860, ZNF865, ZNF875, ZNF878, ZNF879, ZNF880, ZNF883, ZNF888, ZNF891, ZNF892, ZNF90, ZNF91, ZNF92, ZNF93, ZNF98, ZNF99, ZSCAN1, ZSCAN10, ZSCAN12, ZSCAN16
16. ZSCAN18, ZSCAN2, ZSCAN20, ZSCAN21, ZSCAN22, ZSCAN23, ZSCAN25, ZSCAN26, ZSCAN29, ZSCAN30, ZSCAN31, ZSCAN32, ZSCAN4, ZSCAN5A, ZSCAN5B, ZSCAN5C, ZSCAN5DP, ZSCAN9, ZUP1, ZXDA, ZXDB, ZXDC